Pathway figure: Regulation and Signaling of TGFB Autoinduction
Paper: Regulation and Signaling of TGF-β Autoinduction. Narendra Ichiputra Hariyanto, et al. Int J Mol Cell Med. 2021 Autumn;10(4):234-247. PMC9273153, F3
Candidate Homo sapiens genes, from OCR of the figure and alias matching: SMAD4, SMAD2, SMAD3, SMAD7, JUN, FOS, RHOA, MTOR, EIF4E
Candidate Mus musculus genes, from OCR of the figure and alias matching: Smad4, Smad2, Smad3, Smad7, Jun, Fos, ras, Rhoa, Mtor, Eif4e

Caption: Known regulators of TGF-β autoinduction. In this illustration, TGF-β1 isoform is used as an example of the ligand being self-induced. Smad and JNK pathways induce expression of JUN family protein as an AP-1 component. Together with the FOS family protein induced by the ERK pathway, JUN family protein form an AP-1 complex that promotes TGF-β1 transcription. Later, RhoA-mTOR pathways enable TGF-β1 protein translation through phosphorylation and dissociation of 4E-BP1 from eIF4E. LMO7 inhibits AP-1 transcriptional activity and acts as a negative feedback regulator to prevent further TGF-β1 production
